2 reactions in ModelSEED biochemistry, ordered through shared intermediates.

1. NADH + O2 + H+ + Terephthalate => NAD + Terephthalate-1,2-cis-dihydrodiol
  benzene-1,4-dicarboxylate, NADH:oxygen oxidoreductase (1,2-hydroxylating), rxn03490; EC 1.14.12.15
2. NAD + Terephthalate-1,2-cis-dihydrodiol => NADH + CO2 + Protocatechuate
  (3S,4R)-3,4-dihydroxycyclohexa-1,5-diene-1,4-dicarboxylate:NAD+ oxidoreductase, rxn01194; EC 1.3.1.53

Name of this MetaCyc pathway: terephthalate degradation
Classes: Aromatic Compound Degradation; Degradation/Utilization/Assimilation